MNXR160262: Phosphatidate phosphatase(18:2(9Z,12Z)/22:6(4Z,7Z,10Z,13Z,16Z,19Z))

Reaction: 1,2-Diacyl-sn-glycerol(18:2(9Z,12Z)/22:6(4Z,7Z,10Z,13Z,16Z,19Z)) + phosphate = 1-9,12-octadecadienoyl-2-4,7,10,13,16,19-docosahexaenoyl-sn-glycerol-3-phosphate + H2O
Not balanced or not checked.
Compounds:
- 1,2-Diacyl-sn-glycerol(18:2(9Z,12Z)/22:6(4Z,7Z,10Z,13Z,16Z,19Z)) (MNXM1091560; biggM:12dgr182n6226n3)
- phosphate (MNXM9; chebi:43474), HO4P, charge -2, SMILES [H]OP(=O)([O-])[O-]
- 1-9,12-octadecadienoyl-2-4,7,10,13,16,19-docosahexaenoyl-sn-glycerol-3-phosphate (MNXM1093570; biggM:pa182n6226n3)
- H2O (WATER; mnx:WATER), H2O, charge 0, SMILES [H]O[H]

The same reaction in each source database:
- BiGG PAPA_LNA_DHA_c (Phosphatidate phosphatase(18:2(9Z,12Z)/22:6(4Z,7Z,10Z,13Z,16Z,19Z))): Phosphate + 1,2-Diacyl-sn-glycerol(18:2(9Z,12Z)/22:6(4Z,7Z,10Z,13Z,16Z,19Z)) = H2O H2O + 1-9,12-octadecadienoyl-2-4,7,10,13,16,19-docosahexaenoyl-sn-glycerol-3-phosphate
